Category: ANGPT
Organism: Homo sapiens
Source: CellChatDB, pathway

Members (5):
1. ANGPT1, ANGPT2, PTPRB, TEK, TIE1